Class: protein

Ligands:
1. Large proline-rich protein BAG6 (activator, activation; human)
2. Natural cytotoxicity triggering receptor 3 ligand 1 [NCR3LG1] (activator, activation; human)

Target: Natural cytotoxicity triggering receptor 3 (CD337)
Family: CD molecules
Genes: human NCR3; mouse Ncr3-ps; rat Ncr3